imperatorin
Bos taurus, Comparative Toxicogenomics Database, MeSH C031534

Imperatorin results in decreased activity of protein:
- ABAT (PMID 16261512)
